The Angiotensin-converting Enzyme 2 (ACE2) Family (TC 8.A.139)

Transporter Classification Database family. Class 8: Accessory Factors Involved in Transport; subclass 8.A: Auxiliary transport proteins. 4 transport systems.

8.A.139.1.1  ACE2 of 805 aas and 2 TMSs, one N-terminal and one C-terminal, the latter anchoring the protein in the membrane. It is a chaparone protein for the B0AT1 amino acid transporter (TC# 2.A.22.6.3) (see family description).
  Example: ACE2 of Homo sapiens
  Protein: ACE2 (Q9BYF1) - Angiotensin-converting enzyme 2 - Homo sapiens (Human) - 1 TMS - Cell membrane / Single-pass type I membrane protein
  Structures: 1R42, 1R4L, 2AJF, 3D0G, 3D0H, 3D0I, 3KBH, 3SCI, 3SCJ, 3SCK, 3SCL, 6ACG, 6ACJ, 6ACK, 6CS2, 6LZG, 6M0J, 6M17, 6M18, 6M1D, 6VW1, 7A91, 7A94, 7A95, 7A96, 7A97

8.A.139.1.2  Angiotensin-converting enzyme, ACE, of 724 aas and 2 or possibly 3 TMSs. One is at the N-terminus of the protein, one is at the C-terminus, and one is near the middle of the protein.
  Example: ACE2 of Apis cerana
  Protein: XP_016921581.1 - angiotensin-converting enzyme - Apis cerana - 1 TMS

8.A.139.2.1  M2 family metallopeptidase of 562 aas and one N-terminal TMS.
  Example: Peptidase of Lentimicrobium saccharophilum
  Protein: WP_062036907.1 - M2 family metallopeptidase - Lentimicrobium saccharophilum - 1 TMS

8.A.139.2.2  Peptidyl-dipeptidase A of 529 aa
  Example: Peptidase of Melghirimyces algeriensis
  Substrates: peptide
  Protein: SMO36342.1 - peptidyl-dipeptidase A - Melghirimyces algeriensis